A compound

Reactions:
Palmitoyl-CoA + 2 Ferrocytochrome b5 + Oxygen + 2 H+ <=> this compound + 2 Ferricytochrome b5 + 2 H2O (R11012, EC 1.14.19.32)

This compound is (14Z)-Hexadec-14-enoyl-CoA.
KEGG compound C20997
